A drug

## Properties
- Formula: (C17H18N3O3S)2. 3H2O. Mg
- Exact mass: 766.2305
- Mol weight: 767.17

## Efficacy
- Antisecretory (gastric acid), Anti-ulcerative, Proton pump inhibitor

## Diseases
- Gastroesophageal reflux disease
- Gastric ulcer
- H. pylori eradication
- Zollinger-Ellison syndrome

## Targets
- ATP4

## Pathways of the targets
- Collecting duct acid secretion (hsa04966)
- Gastric acid secretion (hsa04971)

## Metabolism
- Enzyme: CYP2C19; CYP3A4

## Class
- Gastrointestinal agent
- DG01975  Agents for peptic ulcer
- DG01646  Proton pump inhibitor (PPI)
- Metabolizing enzyme substrate
- DG01639  CYP2C19 substrate
- DG01633  CYP3A/CYP3A4 substrate
- DG02913  CYP3A4 substrate

The drug described above: Esomeprazole magnesium (USP)
KEGG drug D01984
Also called: Esomeprazole magnesium hydrate (JAN); Esomeprazole magnesium trihydrate; Nexium (TN)

## Products
- ESOMEPRAZOLE DR (Direct_Rx), ESOMEPRAZOLE MAGNESIUM (A-S Medication Solutions), ESOMEPRAZOLE MAGNESIUM (A-S Medication Solutions), ESOMEPRAZOLE MAGNESIUM (A-S Medication Solutions), ESOMEPRAZOLE MAGNESIUM (A-S Medication Solutions), ESOMEPRAZOLE MAGNESIUM (Advanced Rx Pharmacy of Tennessee), ESOMEPRAZOLE MAGNESIUM (Advanced Rx of Tennessee), ESOMEPRAZOLE MAGNESIUM (Advanced Rx of Tennessee), ESOMEPRAZOLE MAGNESIUM (Advanced Rx of Tennessee), ESOMEPRAZOLE MAGNESIUM (Amneal Pharmaceuticals LLC), ESOMEPRAZOLE MAGNESIUM (Ascend Laboratories), ESOMEPRAZOLE MAGNESIUM (Asclemed USA), ESOMEPRAZOLE MAGNESIUM (Asclemed USA), ESOMEPRAZOLE MAGNESIUM (Aurobindo Pharma Limited), ESOMEPRAZOLE MAGNESIUM (Aurobindo Pharma Limited), ESOMEPRAZOLE MAGNESIUM (Aurobindo Pharma Limited), ESOMEPRAZOLE MAGNESIUM (Biocon Pharma Inc.,), ESOMEPRAZOLE MAGNESIUM (Bryant Ranch Prepack), ESOMEPRAZOLE MAGNESIUM (Bryant Ranch Prepack), ESOMEPRAZOLE MAGNESIUM (Bryant Ranch Prepack), ESOMEPRAZOLE MAGNESIUM (Bryant Ranch Prepack), ESOMEPRAZOLE MAGNESIUM (Bryant Ranch Prepack), ESOMEPRAZOLE MAGNESIUM (Bryant Ranch Prepack), ESOMEPRAZOLE MAGNESIUM (Bryant Ranch Prepack), ESOMEPRAZOLE MAGNESIUM (Camber Pharmaceuticals), ESOMEPRAZOLE MAGNESIUM (Direct Rx), ESOMEPRAZOLE MAGNESIUM (Dr. Reddy's Laboratories), ESOMEPRAZOLE MAGNESIUM (Granules Pharmaceuticals), ESOMEPRAZOLE MAGNESIUM (Major Pharmaceuticals), ESOMEPRAZOLE MAGNESIUM (Medsource Pharmaceuticals), ESOMEPRAZOLE MAGNESIUM (Mylan Pharmaceuticals), ESOMEPRAZOLE MAGNESIUM (NorthStar Rx LLC), ESOMEPRAZOLE MAGNESIUM (NuCare Pharmaceuticals), ESOMEPRAZOLE MAGNESIUM (NuCare Pharmaceuticals), ESOMEPRAZOLE MAGNESIUM (PD-Rx Pharmaceuticals), ESOMEPRAZOLE MAGNESIUM (Preferred Pharmaceuticals), ESOMEPRAZOLE MAGNESIUM (Preferred Pharmaceuticals), ESOMEPRAZOLE MAGNESIUM (Preferred Pharmaceuticals), ESOMEPRAZOLE MAGNESIUM (Preferred Pharmaceuticals), ESOMEPRAZOLE MAGNESIUM (Preferred Pharmaceuticals), ESOMEPRAZOLE MAGNESIUM (Proficient Rx LP), ESOMEPRAZOLE MAGNESIUM (Proficient Rx LP), ESOMEPRAZOLE MAGNESIUM (Proficient Rx LP), ESOMEPRAZOLE MAGNESIUM (Proficient Rx LP), ESOMEPRAZOLE MAGNESIUM (Quality Care Products), ESOMEPRAZOLE MAGNESIUM (Quality Care Products), ESOMEPRAZOLE MAGNESIUM (Quallent Pharmaceuticals Health LLC), ESOMEPRAZOLE MAGNESIUM (REMEDYREPACK), ESOMEPRAZOLE MAGNESIUM (Rising Pharma Holdings), ESOMEPRAZOLE MAGNESIUM (Solco Healthcare US LLC), ESOMEPRAZOLE MAGNESIUM (Somerset Therapeutics), ESOMEPRAZOLE MAGNESIUM (Torrent Pharmaceuticals Limited), ESOMEPRAZOLE MAGNESIUM (Torrent Pharmaceuticals Limited), ESOMEPRAZOLE MAGNESIUM (Zhejiang Yongtai Pharmaceutical)

## Classification
- Anatomical Therapeutic Chemical (ATC) classification > A ALIMENTARY TRACT AND METABOLISM > A02 DRUGS FOR ACID RELATED DISORDERS > A02B DRUGS FOR PEPTIC ULCER AND GASTRO-OESOPHAGEAL REFLUX DISEASE (GORD) > A02BC Proton pump inhibitors > A02BC05 Esomeprazole
- USP drug classification > Gastrointestinal Agents > Proton Pump Inhibitors > Esomeprazole
- Therapeutic category of drugs in Japan > 2  Agents affecting individual organs > 23  Digestive organ agents > 232  Peptic ulcer agents > 2329  Others
- Drug groups > Gastrointestinal agent > DG01975  Agents for peptic ulcer > DG01646  Proton pump inhibitor (PPI) > DG00023  Esomeprazole
- Drug groups > Metabolizing enzyme substrate > DG01639  CYP2C19 substrate > DG00023  Esomeprazole
- Drug groups > Metabolizing enzyme substrate > DG01633  CYP3A/CYP3A4 substrate > DG02913  CYP3A4 substrate > DG00023  Esomeprazole
- Drug classes > Gastrointestinal agent > DG01646  Proton pump inhibitor (PPI)
- Target-based classification of drugs > Enzymes > Hydrolases (EC3) > ATPase > ATP4
- New drug approvals in Europe [br08329.html] > European public assessment reports (EPAR) authorised medicine
- New drug approvals in Japan [br08318.html] > Drugs with new active ingredients
- Drug metabolizing enzymes and transporters [br08309.html] > Drug metabolizing enzymes
- Pharmacogenomic biomarkers [br08341.html] > Polymorphisms and mutations affecting drug response
- Rx-to-OTC switch list in the USA [br08315.html]

## Comment
- Benzimidazole derivative
- Therapeutic category: 2329
- ATC code: A02BC05
- Chemical structure group: DG00023
- Product (DG00023): D01984<JP/US> D04056<US> D10120<US> D11114<US>
- Product (mixture): D11576<US>

## Cross-references
- CAS: 217087-09-7
- PubChem: 7849046
- LigandBox: D01984
